Organism: Homo sapiens

Regulation collected from pathway and interaction resources:
- MEN1 (Menin) activates [this gene product] [SPIKE; PMID 14992727]
- AR (Androgen receptor) regulates transcription of [this gene product] [HTRIdb; PMID 20610535]
- EZH2 (Histone-lysine N-methyltransferase EZH2) induces transcription of [this gene product] [IntAct; PMID 25417162]
- Binding partners, no direction known: GMNN [HINT, HPRD, IntAct; PMID 14973489, 22615398]; LPXN [HuRI, IntAct; PMID 25416956, 31515488, 32296183]

Intercellular roles and location: intracellular

Target: HOXC9
Identifier: P31274
Protein name: Homeobox protein Hox-C9